Sh3yl1 (MGI:MGI:1346118)
Organism: Mus musculus
Type: Gene Ontology causal activity model

Annotated activities:
- Sh3yl1 acts causally upstream of or within phosphatidylinositol biosynthetic process [PMID 21624956]
- Sh3yl1 acts causally upstream of or within regulation of ruffle assembly [PMID 21624956]
- Sh3yl1 has phosphatase binding [PMID 21624956]
- Sh3yl1 has phosphatidylinositol binding [GO_REF:0000008]
Other statements:
- Sh3yl1 (located in ruffle membrane) [GO_REF:0000008]